ITR1 (SGD:S000002905)
Organism: Saccharomyces cerevisiae S288C
Type: Gene Ontology causal activity model

Annotated activities:
- ITR1 acts in myo-inositol transport [PMID 2040626]
- ITR1 acts in pseudohyphal growth [PMID 24603354]
- ITR1 acts in transmembrane transport [PMID 2040626]
- ITR1 has myo-inositol transmembrane transporter activity [PMID 2040626]
Other statements:
- ITR1 (located in cell periphery) [PMID 26928762]
- ITR1 (located in fungal-type vacuole membrane) [PMID 22842922]
- ITR1 (located in fungal-type vacuole) [PMID 26928762]
- ITR1 (located in plasma membrane) [PMID 16233524]